P62-interacting partners to activate different signaling pathways
Autophagic Regulation of p62 is Critical for Cancer Therapy. Md. Ariful Islam, et al. Int J Mol Sci. 2018 May;19(5):1405. PMC5983640, F1

P62-interacting partners to activate different signaling pathways for cellular functions: (A) P62 has multiple domains, such as a PB1 domain, a ZZ-type zinc finger domain, a TRAF6-binding (TB) domain, an LC3-interacting region (LIR), KIR domain, and a ubiquitin-associated domain (UBA). PB1 domain plays an important role for self and hetero-oligomerization of p62 by binding with other PB1 containing protein, such as aPKC, ERK, and NBR1. P62 interacts with the RIP at ZZ zinc finger region, and TRAF6 at TB domain, which regulates NF-κB activation. P62 binds with LC3 by the LIR, and Keap1 by the KIR domain. The C-terminal UBA domain of p62 associates with ubiquitin; (B) P62 stimulates the oligomerization of aPKC and interaction with MEKK3 and caspase-8 leading to the enhancement of NF-κB activation. The LIR domain of p62 binds with LC3 to activate autophagy. Its KIR domain interacts through Keap1 to activate Nrf2 pathway that regulates oxidative stress.
